FCGR1A (Fc fragment of IgG, high affinity Ia, receptor (CD64))
Signalling relations curated in SPIKE. Organism: Homo sapiens.

Upstream: SPI1 regulates (effect not stated) FCGR1A by transcription regulation [Perez 1994, PMID 8035786]
Interacts with: APCS (IP) [PMID 16189514]; SYK (IP) [PMID 16189514]; SHC1 [PMID 9716598]; HCK (IP) [PMID 16189514]; FCAR (IP) [PMID 16189514]; LAT (IP) [PMID 16189514]; FCGR3A (IP) [PMID 16189514]; CBL [PMID 9716598]; LCP2 [PMID 9716598]